A human disease entry

Genes:
* (MMCKR1) MLIP (muscular LMNA interacting protein)
* (MMCKR2) DTNA (dystrobrevin alpha)

The disease described above: Myopathy with myalgia, increased serum creatine kinase, and with or without episodic rhabdomyolysis
KEGG disease H02791
Category: Musculoskeletal disease

Myopathy with myalgia, increased serum creatine kinase, and with or without episodic rhabdomyolysis (MMCKR) is a rare autosomal recessive myopathy with elevated creatine kinase level. It has been reported that mutations in MLIP cause this disease. MLIP encodes the muscular lamin A/C-interacting protein.

Classification:
* Human diseases in ICD-11 classification > 08 Diseases of the nervous system > Diseases of neuromuscular junction or muscle > Primary disorders of muscles > 8C72  Congenital myopathies

Cross-references:
* ICD-11: 8C72.Y
* OMIM: 620138 620971

References:
* Lopes Abath Neto O et al. MLIP causes recessive myopathy with rhabdomyolysis, myalgia and baseline elevated  serum creatine kinase. Brain 144:2722-2731 (2021) PMID:34581780 [MMCKR1]
* Salzer-Sheelo L et al. Biallelic truncating variants in the muscular A-type lamin-interacting protein (MLIP) gene cause myopathy with hyperCKemia. Eur J Neurol 29:1174-1180 (2022) PMID:34935254 [MMCKR1]
* Nascimento A et al. Variants in DTNA cause a mild, dominantly inherited muscular dystrophy. Acta Neuropathol 145:479-496 (2023) PMID:36799992 [MMCKR2]
